Protoheme biosynthesis in Hyphomonas neptunium (strain ATCC 15444)

Class: Porphyrin-containing compound metabolism

Sub-pathway: protoheme from protoporphyrin-IX
Step 1 of 1: Ferrochelatase, gene hemH (HNE_3567), UniProt Q0BWA5, EC 4.98.1.1
  heme b + 2 H(+) = protoporphyrin IX + Fe(2+) [RHEA:22584]
  Location: Cytoplasm
  Evidence for the pathway: by sequence model
